Organism: Shewanella oneidensis (strain ATCC 700550 / JCM 31522 / CIP 106686 / LMG 19005 / NCIMB 14063 / MR-1)

Member: Cobyric acid synthase, gene cobQ (SO_1038), UniProt Q8EI15
  Function: Catalyzes amidations at positions B, D, E, and G on adenosylcobyrinic A,C-diamide. NH(2) groups are provided by glutamine, and one molecule of ATP is hydrogenolyzed for each amidation.
  Evidence for the pathway: by sequence model

Sub-pathway: adenosylcobalamin from cob(II)yrinate a,c-diamide
Step 7 of 7: Adenosylcobinamide-GDP ribazoletransferase, gene cobS (SO_1036), UniProt Q8EI17, EC 2.7.8.26
  alpha-ribazole + adenosylcob(III)inamide-GDP = adenosylcob(III)alamin + GMP + H(+) [RHEA:16049]
  alpha-ribazole 5'-phosphate + adenosylcob(III)inamide-GDP = adenosylcob(III)alamin 5'-phosphate + GMP + H(+) [RHEA:23560]
  Cofactors: Mg(2+)
  Location: Cell inner membrane; Multi-pass membrane protein
  Function: Joins adenosylcobinamide-GDP and alpha-ribazole to generate adenosylcobalamin (Ado-cobalamin). Also synthesizes adenosylcobalamin 5'-phosphate from adenosylcobinamide-GDP and alpha-ribazole 5'-phosphate.
  Evidence for the pathway: by sequence model

Pathway: adenosylcobalamin biosynthesis (cofactor biosynthesis) in Shewanella oneidensis (strain ATCC 700550 / JCM 31522 / CIP 106686 / LMG 19005 / NCIMB 14063 / MR-1).
